Exploration of the Danggui Buxue Decoction Mechanism Regulating the Balance of ESR and AR in the TP53-AKT Signaling Pathway in the Prevention and Treatment of POF
Exploration of the Danggui Buxue Decoction Mechanism Regulating the Balance of ESR and AR in the TP53-AKT Signaling Pathway in the Prevention and Treatment of POF. Huaiquan Liu, et al. Evid Based Complement Alternat Med. 2021;2021:4862164. PMC8739177, F1

Active compounds-targets network diagram. Light blue represents targets, pink represents active compounds of Radix Astragali, and orange represents active compounds of Radix Angelicae sinensis.

Automatic matches of the figure's words to Homo sapiens gene names (unchecked): AA1, SPART, POR, CREM
